Regulated operon: citG
Organism: Bacillus subtilis 168
Source: DBTBS 4.1

Genes
Genes Synonyms Direction Genome position Function COG ID
citG fumC - 3389024..3390412 COG0114C

Operon evidence: upstream and downstream genes are in the opposite direction
Reference: Miles JS & Guest R (1985)

Promoters

Binding factor Regulation Location Absolute position Binding seq.(cis-element) Experimental evidence
SigA Promoter -50:+7 3390706..3390762 AAACCTTAGTAGAGGTTATCTTTTCCTGTTAAAAAAATGATATACTGTGTTAGAGTA Feavers IM, et al. (1988): S1
Tatti KM, et al. (1990): PE
Price VA, et al. (1990): DB
SigA Promoter -44:+7 3390692..3390742 TTTTCCTGTTAAAAAAATGATATACTGTGTTAGAGTATTTCATGGAGTAAG Feavers IM, et al. (1988): S1
Tatti KM, et al. (1990): PE
Price VA, et al. (1990): DB
SigH Promoter -43:+5 3390439..3390486 AAAAATAAAAAGGATTTTTTGTGTCATTGGCGAATTATGATCTATTGA Feavers IM, et al. (1988): S1 DB, fumarase activity
Tatti KM, et al. (1990): PE

Terminator

Terminator sequence Absolute position Position from stop codon Free energy [kcal/mol] Downstream of
AAGAACGGCTGCTTTTTAAGCAGCCGTTCTTCTAAATATGT
     >>>>>>>>>   <<<<<<<<<
3388994..3389014
10..30
-16.9
citG
